Organism: Xanthomonas campestris pv. campestris (strain ATCC 33913 / DSM 3586 / NCPPB 528 / LMG 568 / P 25)

Member: Anhydro-N-acetylmuramic acid kinase, gene anmK (XCC3843), UniProt Q8P473, EC 2.7.1.170
  1,6-anhydro-N-acetyl-beta-muramate + ATP + H2O = N-acetyl-D-muramate 6-phosphate + ADP + H(+) [RHEA:24952]
  Function: Catalyzes the specific phosphorylation of 1,6-anhydro-N-acetylmuramic acid (anhMurNAc) with the simultaneous cleavage of the 1,6-anhydro ring, generating MurNAc-6-P. Is required for the utilization of anhMurNAc either imported from the medium or derived from its own cell wall murein, and thus plays a role in cell wall recycling.
  Evidence for the pathway: by sequence model

Pathway: 1,6-anhydro-N-acetylmuramate degradation (amino-sugar metabolism) in Xanthomonas campestris pv. campestris (strain ATCC 33913 / DSM 3586 / NCPPB 528 / LMG 568 / P 25).
